# Hemicellulose degradation locus of Segatella copri DSM 18205 (PUL0759)

Experimentally studied polysaccharide utilization locus (dbCAN-PUL).
Substrate: Hemicellulose
Direction: degradation
Organism: Segatella copri DSM 18205
Genome: NZ_CP102288.1, 355831-365545
Loci: NQ544_01410-NQ544_01420
Evidence: RNA-seq, qRT-PCR, gas chromatography and mass spectrometry, thin layer chromatography
PMID: 39636128
CAZyme families: GH2,GH31_4

Genes in order:

NQ544_RS01410, 1-4137 (+): transcription factor, HTH_AraC,HTH_AraC,DBD-SUPERFAMILY + 0036286,DBD-SUPERFAMILY + 0035607
NQ544_RS01415, 4252-7206 (+): CAZyme, GH31_4
NQ544_RS01420, 7208-9715 (+): CAZyme, GH2